EC 3.11.1.3: phosphonopyruvate hydrolase

Other names: PPH
Class: Hydrolases (EC 3.-.-.-) > Acting on carbon-phosphorus bonds (EC 3.11.-.-) > Acting on carbon-phosphorus bonds (EC 3.11.1.-)
Reaction catalysed:
- 3-phosphonopyruvate + H2O = pyruvate + phosphate + H(+)
Rhea reactions: 3-phosphonopyruvate + H2O = pyruvate + phosphate + H(+) (RHEA:16673)
Comments:
- Highly specific for phosphonopyruvate as substrate.
- The reaction is not inhibited by phosphate but is inhibited by the phosphonates phosphonoformic acid, hydroxymethylphosphonic acid and 3-phosphonopropanoic acid.
Cofactors recorded on its proteins: Co(2+) (1), Mg(2+) (1), Mn(2+) (1)

Swiss-Prot proteins (1 in 1 organisms):
- Variovorax sp. (strain Pal2): pphA (Q84G06)
